Deposition of Ionizing Energy leads to Decrease of egg production and cummulative fecundity
Key event relationship 2395, AOP-Wiki
Upstream event: Deposition of Ionizing Energy
Downstream event: Decrease of egg production and cummulative fecundity

Part of:
- Deposition of ionizing energy leads to population decline via impaired meiosis (AOP 396)